Pathway figure: Antiviral Innate immune response against rotavirus in bovine intestinal epithelial (BIE) cells
Paper: Immunobiotics for the Bovine Host: Their Interaction with Intestinal Epithelial Cells and Their Effect on Antiviral Immunity. Julio Villena, et al. Front Immunol. 2018;9:326. PMC5863502, F1
Text mining of the figure suggests these Homo sapiens genes: IFNA1, TLR3, TRAF6, STAT2, IRF3, MAVS, CXCL10, MPC1
Text mining of the figure suggests these Mus musculus genes: Ifna1, Jak1, Tyk2, Tlr3, Traf6, Stat2, Irf3, Mavs, Ifne, Mx1, Cxcl10, Mpc1

Caption: Antiviral Innate immune response against rotavirus in bovine intestinal epithelial (BIE) cells. Rotavirus double-stranded genomic RNA activates toll-like receptor 3 (TLR3), retinoic acid inducible gene-I (RIG-I), and melanoma differentiation-associated gene-5 (MDA-5), which are pattern recognition receptors (PRRs) expressed in BIE cells. Cellular signaling cascades are activated and converge at the level of interferon (IFN) regulatory factor-3 (IRF3) that upregulate the expression of type I (IFN-α, IFN-β) and type III (IFNλ1, IFNλ2/3) IFN, which in turn induces the synthesis of IFN-stimulated genes with antiviral activities including: myxovirus resistance 1 IFN-inducible protein (Mx1), MxA, ribonuclease L (RNaseL), 2′-5′-oligoadenylate synthetase (OAS), and protein kinase R (PKR). Antiviral PRRs also activate nuclear factor κB (NF-κB) pathway and induce the secretion of proinflammatory cytokines and chemokines including: interleukin 6 (IL-6), IL-8, monocyte chemotactic protein 1 (MCP-1/CCL2), and IFN gamma-induced protein 10 (IP-10/CXCL10).
